# Aldh1a3, aldehyde dehydrogenase family 1, subfamily A3 (Mus musculus)

Lipid-related gene in the LIPID MAPS Proteome Database (LMP003324). Gene ID 56847. UniProt Q3UIA4.

Synonyms: ALDH6; RALDH3; V1
Map Location: 7 C 7
Similarity: Belongs to the aldehyde dehydrogenase family.
GO function: 3-chloroallyl aldehyde dehydrogenase activity (TAS); aldehyde dehydrogenase (NAD) activity (IDA); aldehyde dehydrogenase [NAD(P)+] activity (IDA); thyroid hormone binding (IPI); NAD+ binding (IDA)
GO process: embryonic camera-type eye development (IGI); embryonic eye morphogenesis (IMP); face development (IGI); inner ear morphogenesis (IMP); locomotory behavior (IMP); neuromuscular process controlling balance (IMP); nucleus accumbens development (IMP); olfactory pit development (IMP); optic cup morphogenesis involved in camera-type eye development (IGI); positive regulation of apoptotic process (IMP); positive regulation of retinoic acid receptor signaling pathway (ISA); retinal metabolic process (IEA); retinoic acid biosynthetic process (IDA); retinoic acid metabolic process (IMP); righting reflex (IMP)
GO component: cytoplasm (IDA)
Domains: Aldehyde dehydrogenase N-terminal domain; Aldehyde dehydrogenase domain; Aldehyde dehydrogenase, C-terminal; Aldehyde dehydrogenase, cysteine active site; Aldehyde dehydrogenase, glutamic acid active site; Aldehyde/histidinol dehydrogenase